EC 2.7.7.B25: GPI ethanolamine phosphate transferase (BRENDA)

Protein in Mus musculus: Pign (Q9R1S3) [Hong 1999]
Inhibitors (-) in Mus musculus: YW3548 (i.e. BE49385A, a terpenoid lactone, natural inhibitor of GPI biosynthesis, inhibits transfer of phosphoethanolamine to the first mannose in mammalian cells but only slightly affects the surface expression of GPI-anchored proteins. Biosynthesis of GPI in the Pig-n knockout cells s not affected by YW3548, and yeast overexpressing MCD4 is highly resistant to YW3548) [Hong 1999]
Function in Mus musculus: physiological function (in Pig-n knockout F9 embryonal carcinoma cells, the first mannose in the GPI precursors is not modified by phosphoethanolamine. Further biosynthetic steps continue with the addition of the third mannose and the terminal phosphoethanolamine. The surface expression of Thy-1 is only partially affected. An inhibitor of GPI biosynthesis, YW3548, inhibits transfer of phosphoethanolamine to the first mannose in mammalian cells but only slightly affects the surface expression of GPI-anchored proteins) [Hong 1999]
Localisation in Mus musculus: endoplasmic reticulum [Hong 1999]
Source tissue in Mus musculus: F-9 cell [Hong 1999]
Names used in Mus musculus: Pig-n [Hong 1999]; Pign [Hong 1999]

References:
[Hong 1999] Hong, Y.; Maeda, Y.; Watanabe, R.; Ohishi, K.; Mishkind, M.; Riezman, H.; Kinoshita, T. Pig-n, a mammalian homologue of yeast Mcd4p, is involved in transferring phosphoethanolamine to the first mannose of the glycosylphosphatidylinositol (1999), J. Biol. Chem., 274, 35099-35106 .